MNXR154931: Baeyer-villiger monooxygenase

Reaction: Heptyl acetate (MNXM1093197) + NADP(+) (MNXM5) + H2O (WATER) = 2 Nonanone (MNXM1093408) + O2 (MNXM735438) + NADPH (MNXM738702)
Not balanced or not checked.
Compounds:
- Heptyl acetate (MNXM1093197; biggM:hpac)
- NADP(+) (MNXM5; chebi:58349), C21H25N7O17P3, charge -3, SMILES NC(=O)C1=CC=C[N+]([C@@H]2O[C@H](COP(=O)([O-])OP(=O)([O-])OC[C@H]3O[C@@H](N4C=NC5=C4N=CN=C5N)[C@H](OP(=O)([O-])[O-])[C@@H]3O)[C@@H](O)[C@H]2O)=C1
- H2O (WATER; mnx:WATER), H2O, charge 0, SMILES [H]O[H]
- 2 Nonanone (MNXM1093408; biggM:n2one)
- O2 (MNXM735438; chebi:15379), O2, charge 0, SMILES O=O
- NADPH (MNXM738702; chebi:57783), C21H26N7O17P3, charge -4, SMILES NC(=O)C1=CN([C@@H]2O[C@H](COP(=O)([O-])OP(=O)([O-])OC[C@H]3O[C@@H](N4C=NC5=C4N=CN=C5N)[C@H](OP(=O)([O-])[O-])[C@@H]3O)[C@@H](O)[C@H]2O)C=CC1

The same reaction in each source database:
- BiGG BVMO1 (Baeyer-villiger monooxygenase): H2O H2O + Nicotinamide adenine dinucleotide phosphate + Heptyl acetate = H+ + Nicotinamide adenine dinucleotide phosphate - reduced + O2 O2 + 2 Nonanone
